MNXR109766: lophenol:NADP+ 3-oxidoreductase

Reaction: H(+) (MNXM1) + 4alpha-methyl-5alpha-cholest-7-en-3-one (MNXM728676) + NADPH (MNXM738702) = NADP(+) (MNXM5) + 4alpha-methyl-5alpha-cholest-7-en-3beta-ol (MNXM736078)
Mass and charge balanced.
EC numbers: 1.1.1.270 (3beta-hydroxysteroid 3-dehydrogenase)

The same reaction in each source database:
- KEGG R05691 (lophenol:NADP+ 3-oxidoreductase): Lophenol + NADP+ <=> 4alpha-Methyl-5alpha-cholest-7-en-3-one + NADPH + H+
- MetaCyc 1.1.1.270-RXN (3beta-hydroxy-steroid:NADP+ 3-oxidoreductase): 4alpha-methyl-5alpha-cholest-7-en-3beta-ol + NADP+ <= 4alpha-methyl-5alpha-cholest-7-en-3-one + NADPH + H+
- Rhea 18409: 4alpha-methyl-5alpha-cholest-7-en-3beta-ol + NADP(+) = 4alpha-methyl-5alpha-cholest-7-en-3-one + NADPH + H(+)
- ModelSEED rxn03961 (3-beta-Hydroxy-steroid:NADP+ 3-oxidoreductase; 3-KSR; 3-keto-steroid reductase; 3beta-hydroxy-steroid:NADP+ 3-oxidoreductase; R05691): NADP + Lophenol = NADPH + H+ + 4alpha-Methyl-5alpha-cholest-7-en-3-one
- ModelSEED rxn16879 (3beta-hydroxy-steroid:NADP+ 3-oxidoreductase; 1.1.1.270-RXN.r; 3-KSR; 3-beta-Hydroxy-steroid:NADP+ 3-oxidoreductase; 3-keto-steroid reductase): NADP + Lophenol = NADPH + H+ + 4alpha-Methyl-5alpha-cholest-7-en-3-one
